3',5'-Cyclic dAMP
KEGG compound C00968

Properties:
Formula: C10H12N5O5P
Exact mass: 313.0576
Mol weight: 313.21

Classification:
Compounds with biological roles > Nucleic acids > Cyclic nucleotides > 3',5'-Cyclic nuclcleotides

Cross-references:
PubChem: 4218
NIKKAJI: J370.431I
